DNAJC2: pathway-derived functional interactions
Reactome functional interaction network. Organism: Homo sapiens.

DNAJC2 acts on [catalysis] HIKESHI, HSPA1B.
DNAJC2 is acted on by [expression control] MYC.